ADPGK (ADP-dependent glucokinase)
Signalling relations curated in SPIKE. Organism: Homo sapiens.

Interacts with: GDF9 (IP) [PMID 16169070, 16713569]; UBQLN4 (IP) [PMID 16713569]; TADA3 (IP) [PMID 16169070, 16713569]